Relations of Homo sapiens PKN2 in HumanCyc, through Pathway Commons
Pathway Commons derived these pairs by rule from the database's reactions. Any PMIDs belong to those reactions, and may not test the pair.

PKN2 catalyses a step that follows the step catalysed by OGA [PMID 11788610].